Antimicrobial Cationic Peptides
Mus musculus, Comparative Toxicogenomics Database, MeSH D023181

Antimicrobial Cationic Peptides results in increased expression of mRNA:
- Nos2 (PMID 16377003)

Interactions in context:
- Antimicrobial Cationic Peptides inhibits the reaction [Lipopolysaccharides results in increased expression of IL1B mRNA] (PMID 10975854)
